C2-Proteins (cpd22481) in ModelSEED biochemistry

Synonyms: complement component protein C2

MetaCyc C2-Proteins

Consumed in:
- C2-Proteins <=> C2a-Proteins + C2b-Proteins (rxn24524, EC 3.4.21.104)
- H2O + C2-Proteins <=> C2a-Proteins + C2b-Proteins (rxn42422)